RHEA:20077: tRNA (guanosine(18)-2'-O)-methyltransferase

Enzyme classification: EC 2.1.1.34, tRNA (guanosine(18)-2'-O)-methyltransferase
Equation: guanosine(18) in tRNA + S-adenosyl-L-methionine = 2'-O-methylguanosine(18) in tRNA + S-adenosyl-L-homocysteine + H(+)
Participants:
- guanosine(18) in tRNA: GENERIC:10190; reactive part GMP residue (CHEBI:74269, position 18)
- S-adenosyl-L-methionine [S-adenosyl-L-methionine zwitterion]: CHEBI:59789; formula C15H23N6O5S, charge 1; SMILES C[S+](CC[C@H]([NH3+])C(=O)[O-])C[C@H]1O[C@@H](n2cnc3c(N)ncnc32)[C@H](O)[C@@H]1O
- 2'-O-methylguanosine(18) in tRNA: GENERIC:10192; reactive part 2'-O-methylguanosine 5'-phosphate residue (CHEBI:74445, position 18)
- S-adenosyl-L-homocysteine [S-adenosyl-L-homocysteine zwitterion]: CHEBI:57856; formula C14H20N6O5S, charge 0; SMILES Nc1ncnc2c1ncn2[C@@H]1O[C@H](CSCC[C@H]([NH3+])C(=O)[O-])[C@@H](O)[C@H]1O
- H(+) [hydron]: CHEBI:15378; formula H, charge 1; SMILES [H+]
Reaction SMILES (left to right): *O[C@H]1[C@@H](O)[C@H](N2C=NC3=C2N=C(N)NC3=O)O[C@@H]1COP(*)(=O)[O-].C[S+](CC[C@H]([NH3+])C(=O)[O-])C[C@H]1O[C@@H](N2C=NC3=C2N=CN=C3N)[C@H](O)[C@@H]1O>>*O[C@H]1[C@@H](OC)[C@H](N2C=NC3=C2N=C(N)NC3=O)O[C@@H]1COP(*)(=O)[O-].NC1=NC=NC2=C1N=CN2[C@@H]1O[C@H](CSCC[C@H]([NH3+])C(=O)[O-])[C@@H](O)[C@H]1O.[H+]
Status: approved, chemically balanced.
Gene Ontology function: GO:0141100 tRNA (guanine(18)-2'-O-ribose)-methyltransferase activity
Cross-references: EcoCyc 2.1.1.34-RXN; MetaCyc 2.1.1.34-RXN; KEGG R02917
Specific form of: a ribonucleotide in RNA + S-adenosyl-L-methionine = a 2'-O-methylribonucleotide in RNA + S-adenosyl-L-homocysteine + H(+) (RHEA:58956)

Enzymes curated in Swiss-Prot (10 proteins, 10 organisms):
- Aquifex aeolicus (strain VF5): trmH, tRNA (guanosine(18)-2'-O)-methyltransferase (O67577; experimental; PMID:12704200)
- Escherichia coli (strain K12): trmH, tRNA (guanosine(18)-2'-O)-methyltransferase (P0AGJ2; experimental; PMID:9321663)
- Homo sapiens (Human): TARBP1, tRNA (guanosine(18)-2'-O)-methyltransferase TARBP1 (Q13395; physiological direction left-to-right; experimental; PMID:38867004)
- Saccharomyces cerevisiae (strain ATCC 204508 / S288c) (Baker's yeast): TRM3, tRNA (guanosine(18)-2'-O)-methyltransferase (Q07527; experimental; PMID:9917067)
- Thermus thermophilus (strain ATCC 27634 / DSM 579 / HB8): trmH, tRNA (guanosine(18)-2'-O)-methyltransferase (Q5SM16; experimental; PMID:11918670, PMID:15062082, PMID:20053984, PMID:23867454)
- Thermus thermophilus (strain ATCC BAA-163 / DSM 7039 / HB27): trmH, tRNA (guanosine(18)-2'-O)-methyltransferase (Q72GI1; experimental; PMID:7085632)
- Borreliella burgdorferi (strain ATCC 35210 / DSM 4680 / CIP 102532 / B31) (Borrelia burgdorferi): trmH, tRNA (guanosine(18)-2'-O)-methyltransferase (O51081; by sequence model)
- Escherichia coli O157:H7: trmH, tRNA (guanosine(18)-2'-O)-methyltransferase (P0AGJ3; by sequence model)
- Mus musculus (Mouse): Tarbp1, tRNA (guanosine(18)-2'-O)-methyltransferase TARBP1 (E9Q368; physiological direction left-to-right; by similarity)
- Shigella flexneri: trmH, tRNA (guanosine(18)-2'-O)-methyltransferase (P0AGJ4; by sequence model)

Literature: PMID:4898378, PMID:9748240
